MNXR184480: reaction in the MetaNetX namespace

Reaction: Peptidyl-Carrier-Protein-L-proline (MNXM1091384) + AMP (MNXM728294) = ACP (MNXM740696) + (L-Prolyl)adenylate (MNXM814648)
Not balanced or not checked.

The same reaction in each source database:
- ModelSEED rxn42198: ACP + (L-prolyl)adenylate = AMP + H+ + Peptidyl-Carrier-Protein-L-proline
